SLC28A3 (Homo sapiens): relations recorded in Comparative Toxicogenomics Database
This database curates links between chemicals and genes. Its gene-to-gene pairs are inferred by rule, often only because both genes are linked to the same chemical, so the cited papers may not show a direct effect.

SLC28A3 is affected by 2,2',5,5'-tetrachlorobiphenyl [PMID 36804509]; Arsenic Trioxide [PMID 19128835]; CGP 52608 [PMID 28238834]; Lactic Acid [PMID 30851411]; N(alpha)-methyl-L-tryptophan [PMID 31054353]; aristolochic acid A [PMID 33212167]; benzo[a]pyrene [PMID 20064835]; cholesterol [PMID 26296894]; prothioconazole [PMID 35048155]; sulforaphane [PMID 31838189]; triclosan [PMID 30510588]; zidovudine [PMID 24292225]; zoledronic acid [PMID 24714768].
SLC28A3 is in a complex with RORA.